Reaction: NAD(P) + 4alpha-carboxy-4beta-methyl-5alpha-cholest-7-ene-3beta-ol = CO2 + NAD(P)H + 4alpha-methyl-5alpha-cholest-7-en-3-one
Not balanced or not checked.

The same reaction in each source database:
- MetaCyc: 3beta-hydroxy-4beta-methyl-5alpha-cholest-7-ene-4alpha-carboxylate + NAD(P)+ => 4alpha-methyl-5alpha-cholest-7-en-3-one + CO2 + NAD(P)H
- ModelSEED: 3beta-Hydroxy-4beta-methyl-5alpha-cholest-7-ene-4alpha-carboxylate + NAD-P-OR-NOP = CO2 + 4alpha-Methyl-5alpha-cholest-7-en-3-one + NADH-P-OR-NOP

Names: 3beta-hydroxy-4beta-methylcholestenoate dehydrogenase; 1.1.1.170-RXN.c; 3beta-hydroxy-4beta-methyl-5alpha-cholest-7-ene-4alpha-carboxylate:NAD(P)+ 3-oxidoreductase (decarboxylating); 3beta-hydroxy-4beta-methylcholestenecarboxylate 3-dehydrogenase (decarboxylating); sterol 4alpha-carboxylic decarboxylase; sterol-4alpha-carboxylate 3-dehydrogenase (decarboxylating); 3beta-hydroxysteroid-4alpha-carboxylate 3-dehydrogenase (decarboxylating)
EC numbers: 1.1.1.170 (3beta-hydroxysteroid-4alpha-carboxylate 3-dehydrogenase (decarboxylating))
Source identifiers: MetaCyc 1.1.1.170-RXN, ModelSEED rxn16861
MetaNetX MNXR114883
